MNXR137269: Hexokinase-1

Reaction: beta-D-glucose + ATP = D-glucose 6-phosphate + H(+) + ADP
Mass and charge balanced.
Compounds:
- beta-D-glucose (MNXM1364060; chebi:15903), C6H12O6, charge 0, SMILES OC[C@H]1O[C@@H](O)[C@H](O)[C@@H](O)[C@@H]1O
- ATP (MNXM3; chebi:30616), C10H12N5O13P3, charge -4, SMILES NC1=NC=NC2=C1N=CN2[C@@H]1O[C@H](COP(=O)([O-])OP(=O)([O-])OP(=O)([O-])[O-])[C@@H](O)[C@H]1O
- D-glucose 6-phosphate (MNXM1364111; chebi:61548), C6H11O9P, charge -2, SMILES O=P([O-])([O-])OC[C@H]1OC(O)[C@H](O)[C@@H](O)[C@@H]1O
- H(+) (MNXM1; mnx:PROTON), H, charge 1, SMILES [H+]
- ADP (MNXM40333; chebi:456216), C10H12N5O10P2, charge -3, SMILES NC1=NC=NC2=C1N=CN2[C@@H]1O[C@H](COP(=O)([O-])OP(=O)([O-])[O-])[C@@H](O)[C@H]1O

The same reaction in each source database:
- ModelSEED rxn12995 (Hexokinase-1; HXK1_1): ATP + beta-D-Glucose = ADP + H+ + D-glucose-6-phosphate
